Aminoacetaldehyde (cpd04122) in ModelSEED biochemistry

formula C2H6NO, charge 1, mass 60.0; SMILES [NH3+]CC=O; InChIKey LYIIBVSRGJSHAV-UHFFFAOYSA-O

Synonyms: 2-Aminoacetaldehyde; 2-aminoacetaldehyde; 2-oxoethan-1-aminium; 2-oxoethanaminium; ammonioacetaldehyde cation; ammonioacetaldehyde(1+)

KEGG C06735; MetaCyc CPD-1772; ChEBI 58213; BiGG aacald

Formed in:
- O2 + 2-Oxoglutarate + Taurine => CO2 + Succinate + Sulfite + Aminoacetaldehyde (rxn03630, EC 1.14.11.17)
- H+ + 2-Aminomalonate semialdehyde => CO2 + Aminoacetaldehyde (rxn04645)
- O2 + Taurine + FMNH2 => H2O + FMN + Sulfite + Aminoacetaldehyde (rxn05737, EC 1.14.14.5)
- (nothing) => Aminoacetaldehyde (rxn30284)
- NADP + L-Serine <=> NADPH + CO2 + Aminoacetaldehyde (rxn47208, EC 1.1.1.276)
- NAD + L-Serine <=> NADH + CO2 + Aminoacetaldehyde (rxn48484, EC 1.1.1.387)
Consumed in:
- H2O + NAD + Aminoacetaldehyde => NADH + Glycine + 2 H+ (rxn05735)